Organism: Pasteurella multocida (strain Pm70)

Sub-pathway: malonyl-CoA from acetyl-CoA
Step 1 of 1: Acetyl-coenzyme A carboxylase carboxyl transferase subunit alpha, gene accA (PM0292), UniProt Q9CNX9, EC 2.1.3.15
  N(6)-carboxybiotinyl-L-lysyl-[protein] + acetyl-CoA = N(6)-biotinyl-L-lysyl-[protein] + malonyl-CoA [RHEA:54728]
  Location: Cytoplasm
  Function: Component of the acetyl coenzyme A carboxylase (ACC) complex. First, biotin carboxylase catalyzes the carboxylation of biotin on its carrier protein (BCCP) and then the CO(2) group is transferred by the carboxyltransferase to acetyl-CoA to form malonyl-CoA.
  Evidence for the pathway: by sequence model
Step 1 of 1: Acetyl-coenzyme A carboxylase carboxyl transferase subunit beta, gene accD (PM0636), UniProt Q9CN12, EC 2.1.3.15
  N(6)-carboxybiotinyl-L-lysyl-[protein] + acetyl-CoA = N(6)-biotinyl-L-lysyl-[protein] + malonyl-CoA [RHEA:54728]
  Cofactors: Zn(2+)
  Location: Cytoplasm
  Function: Component of the acetyl coenzyme A carboxylase (ACC) complex. Biotin carboxylase (BC) catalyzes the carboxylation of biotin on its carrier protein (BCCP) and then the CO(2) group is transferred by the transcarboxylase to acetyl-CoA to form malonyl-CoA.
  Evidence for the pathway: by sequence model

Pathway: malonyl-CoA biosynthesis (lipid metabolism) in Pasteurella multocida (strain Pm70).
